p75(NTR)-mediated signaling
Source: NCI Pathway Interaction Database, through Pathway Commons. Organism: Homo sapiens.
Pathway Commons derived these pairs by rule from the database's reactions. Any PMIDs belong to those reactions, and may not test the pair.

Binary relations derived from the pathway's reactions:
Ceramide affects MAPK10, MAPK9 [PMID 8878481, 9362518, 10318845, 10748139, 11279271, 11389443 and 19 more]; MAPK8 [PMID 8702918, 8878481, 9362518, 10318845, 10748139, 10962008 and 21 more].
GTP affects MAPK10 [PMID 8878481, 9362518, 10318845, 10748139, 11279271, 11389443 and 19 more]; MAPK8 [PMID 7600581, 7600582, 7652575, 8805275, 8878481, 8910292 and 43 more]; MAPK9 [PMID 8878481, 9362518, 10318845, 10748139, 11279271, 11389443 and 20 more].
ADAM17 changes the state of BDNF, SORT1, TRAF6, ZNF274 [PMID 14638693].
Each of APH1A, APH1B, NCSTN, PSEN1, PSENEN changes the state of SORT1, TRAF6, ZNF274 [PMID 16630834].
APP changes the state of MAPK8 [PMID 8878481, 9362518, 10318845, 10748139, 11279271, 11389443 and 19 more].
BAD changes the state of CASP3 [PMID 9765224, 14673001, 15470142, 15936998, 16440330, 16890224 and 1 more]; CYCS [PMID 9873064, 10809769, 12376548].
BAX changes the state of CYCS [PMID 9873064, 10809769, 12376548, 12660240, 12941691, 16200196].
BCL2L11 changes the state of CASP3 [PMID 9765224, 14673001, 15470142, 15936998, 16440330, 16890224 and 3 more].
BDNF changes the state of CASP6 [PMID 12097334]; TP53 [PMID 15668238].
Each of BIRC2, BIRC3, XIAP changes the state of APAF1, CASP9 [PMID 10940292, 12097334].
CYCS changes the state of APAF1 [PMID 10940292, 12097334]; CASP9 [PMID 9390557, 10940292, 12097334].
DIABLO changes the state of APAF1, CASP9 [PMID 10940292, 11230124, 11242052, 12097334, 12620238].
EGF changes the state of BAD, RB1 [PMID 1313189, 7523573, 10200443, 10395296, 11031259, 11777929 and 5 more]; BAX [PMID 1313189, 7523573, 10200443, 10395296, 10438487, 11031259 and 8 more]; CTSD [PMID 1313189, 7523573, 10200443, 10395296, 10508159, 11031259 and 6 more]; KSR1 [PMID 1313189, 7523573, 9094715, 10200443, 10395296, 11031259 and 6 more]; MAP3K1 [PMID 1313189, 7523573, 7600581, 7600582, 7992057, 8910292 and 20 more]; MAPK10, MAPK8, MAPK9 [PMID 1313189, 7523573, 8878481, 9362518, 10200443, 10318845 and 29 more]; MAPK3 [PMID 1313189, 7523573, 10200443, 10395296, 11031259, 11350735 and 11 more]; PRKCD [PMID 1313189, 7523573, 10200443, 10395296, 11031259, 11350735 and 6 more]; PRKCZ [PMID 1313189, 7523573, 10200443, 10395296, 11031259, 11777929 and 6 more]; PRKRA [PMID 1313189, 7523573, 10200443, 10395296, 11031259, 11148216 and 6 more].
FURIN changes the state of NGF [PMID 8615794, 11729324, 16025106, 18204444].
GNPTAB changes the state of SORT1, TRAF6, ZNF274 [PMID 16252010, 16630834].
IRAK1 changes the state of CHUK, IKBKG [PMID 8614802, 8638164, 9744859, 10094049, 10433815, 10606001 and 36 more]; IKBKB [PMID 8614802, 8638164, 9744859, 10022904, 10094049, 10433815 and 37 more].
MAGED1 changes the state of CYCS [PMID 9873064, 10809769, 12376548].
MMP3 changes the state of BDNF [PMID 11729324].
Each of MMP7, PLG changes the state of BDNF, NGF [PMID 11729324].
MYD88 changes the state of IRAK1 [PMID 8599092, 10217414, 11923871, 11960013, 12034707, 12297423 and 4 more]; NGF, NGFR, RIPK2, TRAF6 [PMID 12034707].
NGF changes the state of CASP6 [PMID 12097334]; CHUK, IKBKG [PMID 8614802, 10433815, 11120819, 11175263, 11244088, 11487608 and 6 more]; CYCS [PMID 9873064, 10809769, 12376548]; IKBKB [PMID 8614802, 10022904, 10433815, 11120819, 11175263, 11244088 and 7 more]; PIK3CA, PIK3R1 [PMID 11136977, 11312266]; PRDM4 [PMID 10485890]; RAC1 [PMID 10364236, 10766830, 11756498, 12446789, 12730217, 17533154]; RHOA [PMID 10364236, 10595511, 10766830, 12446789, 12682012, 12730217 and 1 more]; SHC1 [PMID 1604323, 7657612, 8155326, 8226808, 8384556, 9356464 and 5 more]; SMPD2 [PMID 8079174, 11777929].
NGFR changes the state of CASP6 [PMID 12097334]; CHUK, IKBKG [PMID 8614802, 10433815, 11120819, 11175263, 11244088, 11487608 and 6 more]; CYCS [PMID 9873064, 10809769, 12376548]; IKBKB [PMID 8614802, 10022904, 10433815, 11120819, 11175263, 11244088 and 7 more]; PIK3CA [PMID 11312266]; PRDM4 [PMID 10485890]; RAC1 [PMID 11756498]; RHOA [PMID 10595511, 12682012]; SMPD2 [PMID 8079174, 11777929]; TP53 [PMID 15668238].
NTRK1 changes the state of CHUK, IKBKB, IKBKG [PMID 8614802, 10433815, 11120819, 11175263, 11244088, 11487608 and 6 more].
PIK3CA changes the state of AKT1 [PMID 1374684, 1381348, 1652056, 2466336, 2833705, 7543144 and 701 more].
PIK3R1 changes the state of AKT1 [PMID 1372019, 1374684, 1381348, 1652056, 2466336, 2833705 and 1447 more].
PRKACB changes the state of RHOA [PMID 10595511, 12682012].
PRKCD changes the state of CASP3 [PMID 9765224, 9989825, 10936186, 12672908, 14505808, 14673001 and 40 more].
PRKCI changes the state of CHUK, IKBKB, IKBKG [PMID 8614802, 10433815, 10747026, 11120819, 11175263, 11244088 and 9 more].
PRKCZ changes the state of CHUK, IKBKG [PMID 8614802, 10433815, 10747026, 11120819, 11175263, 11244088 and 9 more]; IKBKB [PMID 8614802, 9346484, 10022904, 10195894, 10433815, 10747026 and 60 more].
RAC1 changes the state of MAPK10 [PMID 8878481, 9362518, 10318845, 10748139, 11279271, 11389443 and 19 more]; MAPK8 [PMID 7600581, 7600582, 7652575, 8805275, 8878481, 8910292 and 50 more]; MAPK9 [PMID 8878481, 9362518, 10318845, 10748139, 11279271, 11389443 and 20 more].
RIPK2 changes the state of CHUK, IKBKB [PMID 8614802, 8638164, 9744859, 10094049, 10433815, 10606001 and 32 more]; IKBKG [PMID 8614802, 8638164, 9744859, 10094049, 10433815, 10606001 and 31 more].
SMPD1 changes the state of BAD, RB1 [PMID 1313189, 7523573, 10200443, 11031259, 11777929, 16636669]; BAX [PMID 1313189, 7523573, 10200443, 10438487, 11031259, 11777929 and 2 more]; CTSD [PMID 1313189, 7523573, 10200443, 10508159, 11031259, 11777929 and 1 more]; KSR1 [PMID 1313189, 7523573, 9094715, 10200443, 11031259, 11777929 and 1 more]; MAP3K1 [PMID 1313189, 7523573, 7600581, 7600582, 7992057, 8910292 and 15 more]; MAPK10, MAPK8, MAPK9 [PMID 1313189, 7523573, 8878481, 9362518, 10200443, 10318845 and 24 more]; MAPK3 [PMID 1313189, 7523573, 10200443, 11031259, 11350735, 11777929 and 1 more]; PRKCD [PMID 1313189, 7523573, 7935392, 8319594, 10200443, 10330161 and 9 more]; PRKCZ [PMID 1313189, 7523573, 10200443, 11031259, 11777929, 15901738 and 1 more]; PRKRA [PMID 1313189, 7523573, 10200443, 11031259, 11148216, 11777929 and 1 more].
SMPD2 changes the state of BAD, RB1 [PMID 1313189, 7523573, 10200443, 11031259, 11777929, 16636669]; BAX [PMID 1313189, 7523573, 10200443, 10438487, 11031259, 11777929 and 2 more]; CTSD [PMID 1313189, 7523573, 10200443, 10508159, 11031259, 11777929 and 1 more]; KSR1 [PMID 1313189, 7523573, 9094715, 10200443, 11031259, 11777929 and 1 more]; MAP3K1 [PMID 1313189, 7523573, 7600581, 7600582, 7992057, 8910292 and 15 more]; MAPK10, MAPK8, MAPK9 [PMID 1313189, 7523573, 8878481, 9362518, 10200443, 10318845 and 24 more]; MAPK3, PRKCD [PMID 1313189, 7523573, 10200443, 11031259, 11350735, 11777929 and 1 more]; PRKCZ [PMID 1313189, 7523573, 10200443, 11031259, 11777929, 15901738 and 1 more]; PRKRA [PMID 1313189, 7523573, 10200443, 11031259, 11148216, 11777929 and 1 more].
SORT1 changes the state of CASP6 [PMID 12097334]; CYCS [PMID 9873064, 10809769, 12376548]; PRDM4 [PMID 10485890]; SMPD2 [PMID 8079174, 11777929]; TP53 [PMID 15668238].
SQSTM1 changes the state of CHUK, IKBKG [PMID 8614802, 10433815, 10747026, 11120819, 11175263, 11244088 and 9 more]; IKBKB [PMID 8614802, 10022904, 10433815, 10747026, 11120819, 11175263 and 10 more].
TRAF6 changes the state of CHUK [PMID 8614802, 8638164, 9008162, 9689078, 9744859, 10094049 and 44 more]; IKBKB [PMID 8614802, 8638164, 9008162, 9689078, 9744859, 10022904 and 45 more]; IKBKG [PMID 1381359, 8614802, 8638164, 9008162, 9689078, 9744859 and 56 more]; TP53 [PMID 15668238].
ZNF274 changes the state of TP53 [PMID 15668238].
Each of APP, BDNF, MTG1, SORT1, ZNF274 controls phosphorylation of MAPK10, MAPK8, MAPK9 [PMID 8878481, 9362518, 10318845, 10748139, 11279271, 11389443 and 19 more].
Each of MAGED1, TRAF6 controls phosphorylation of MAPK10, MAPK9 [PMID 8878481, 9362518, 10318845, 10748139, 11279271, 11389443 and 19 more]; MAPK8 [PMID 8878481, 9362518, 9520479, 10318845, 10748139, 10882729 and 26 more].
Each of MAPK10, MAPK9 controls phosphorylation of BAD [PMID 14673001]; BCL2L11 [PMID 15470142].
MAPK8 controls phosphorylation of BAD [PMID 14673001, 14967141, 15470142]; BCL2L11 [PMID 12591950, 14673001, 15470142, 22071694].
MYD88 controls phosphorylation of IRAK1 [PMID 12034707, 17767165].
NGF controls phosphorylation of MAPK10, MAPK9 [PMID 8878481, 9362518, 10318845, 10748139, 11279271, 11389443 and 19 more]; MAPK8 [PMID 8878481, 9362518, 9520479, 10318845, 10748139, 10882729 and 26 more]; PIK3R1 [PMID 11312266]; SHC1 [PMID 7657612, 8155326, 8226808, 10092678, 10629055, 11312266 and 1 more].
NGFR controls phosphorylation of MAPK10, MAPK9 [PMID 8878481, 9362518, 10318845, 10748139, 11279271, 11389443 and 19 more]; MAPK8 [PMID 8878481, 9362518, 9520479, 10318845, 10748139, 10882729 and 26 more]; PIK3R1, SHC1 [PMID 11312266].
PIK3CA controls phosphorylation of AKT1 [PMID 8524413, 8617294, 8978681, 9065430, 9108028, 9109420 and 540 more].
PIK3R1 controls phosphorylation of AKT1 [PMID 8524413, 8617294, 8978681, 9065430, 9108028, 9109420 and 1285 more].
RAC1 controls phosphorylation of MAPK10 [PMID 8878481, 9362518, 10318845, 10748139, 11279271, 11389443 and 19 more]; MAPK8 [PMID 7600581, 7600582, 7652575, 8805275, 8878481, 8910292 and 50 more]; MAPK9 [PMID 8878481, 9362518, 10318845, 10748139, 11279271, 11389443 and 20 more].
ADAM17 controls transport of BDNF [PMID 14638693].
GNPTAB controls transport of SORT1, TRAF6, ZNF274 [PMID 16252010, 16630834].
Each of NGF, NGFR, SORT1 controls transport of PRDM4 [PMID 10485890].
EGF catalyses a step that precedes the step catalysed by SMPD1 [PMID 1313189, 7523573, 10200443, 10395296, 11031259, 11777929 and 6 more].
SMPD1 catalyses a step that precedes the step catalysed by EGF [PMID 1313189, 7523573, 10200443, 10395296, 11031259, 11777929 and 6 more]; SMPD2 [PMID 1313189, 7523573, 10200443, 11031259, 11777929, 15271800 and 1 more].
SMPD2 catalyses a step that precedes the step catalysed by SMPD1 [PMID 1313189, 7523573, 10200443, 11031259, 11777929, 15271800 and 1 more].
EGF controls production of Ceramide [PMID 1313189, 7523573, 10200443, 10395296, 11031259, 11777929 and 5 more].
Each of SMPD1, SMPD2 controls production of Ceramide [PMID 1313189, 7523573, 10200443, 11031259, 11777929, 16636669].
Found in complexes with one another: BEX3, NGF, NGFR, SORT1, YWHAE [PMID 14985763, 15131306].
Found in complexes with one another: IRAK1, NGF, NGFR, PRKCI, RIPK2, SQSTM1, TRAF6 [PMID 10465784, 12217523, 12496252, 12620219, 12813044, 15870274].
Found in complexes with one another: IRAK1, NGF, NGFR, PRKCZ, RIPK2, SQSTM1, TRAF6 [PMID 15870274].
Found in complexes with one another: BDNF, NGFR, SORT1, TRAF6, ZNF274.
Found in complexes with one another: ARHGDIA, LINGO1, NGFR, RTN4R [PMID 14966521, 15694322, 17239012].
Found in complexes with one another: MAGED1, NGF, NGFR, SORT1.
Found in complexes with one another: MAGEH1, NGF, NGFR, SORT1.
Found in complexes with one another: NDN, NGF, NGFR, SORT1.
Found in complexes with one another: NGF, NGFR, NSMCE3, SORT1.
Found in complexes with one another: BEX1, NGF, NGFR.
Found in complexes with one another: NGFR, NTF4, TRAF6.
Found in complexes with one another: NGF, NGFR, PRKACB.
Found in complexes with one another: APP, NGFR.
Found in complexes with one another: NGFR, NTF3 [PMID 18596692].
Found in complexes with one another: NGF, ZNF274.
Found in complexes with one another: NGF, NTRK1 [PMID 10490030].
Found in complexes with one another: NFIC, SORT1, TRAF6, ZNF274.
Found in complexes with one another: BDNF, ECD.
Found in complexes with one another: APH1A, APH1B, NCSTN, PSEN1, PSENEN [PMID 10206645, 12297508, 12740439, 12794186, 14681455, 15274632 and 5 more].
Found in complexes with one another: ARHGDIA, RHOA.
Found in complexes with one another: E2F1, NDN.
Found in complexes with one another: E2F1, NSMCE3.
Found in complexes with one another: BIRC2, DIABLO.
Found in complexes with one another: BIRC3, DIABLO.
Found in complexes with one another: DIABLO, XIAP.
Found in complexes with one another: CHUK, IKBKB, IKBKG [PMID 9346485, 9751059, 9751060, 10893415, 11057907, 11971985 and 10 more].
Found in complexes with one another: ACKR1, RAC1.
Found in complexes with one another: MTG1, RAC1.
Found in complexes with one another: APAF1, CASP9 [PMID 10692394, 11406413, 14681455, 14744432, 16200196, 17377525 and 2 more].
Found in complexes with one another: PIK3CA, PIK3R1 [PMID 10372961, 10508235, 11114738, 13678960, 14681455, 15689573 and 7 more].

Genes (79): ACKR1, ADAM17, AKT1, APAF1, APH1A, APH1B, APP, ARHGDIA, BAD, BAX, BCL2L11, BDNF, BEX1, BEX3, BIRC2, BIRC3, CASP3, CASP6, CASP9, CHUK, CTSD, CYCS, DIABLO, E2F1, ECD, EGF, FURIN, GNPTAB, IKBKB, IKBKG, IRAK1, KSR1, LINGO1, MAGED1, MAGEH1, MAP3K1, MAPK10, MAPK3, MAPK8, MAPK9, MMP3, MMP7, MTG1, MYD88, NCSTN, NDN, NFIC, NGF, NGFR, NSMCE3, NTF3, NTF4, NTRK1, PIK3CA, PIK3R1, PLG, PRDM4, PRKACB, PRKCD, PRKCI, PRKCZ, PRKRA, PSEN1, PSENEN, RAC1, RB1, RHOA, RIPK2, RTN4R, SHC1, SMPD1, SMPD2, SORT1, SQSTM1, TP53, TRAF6, XIAP, YWHAE, ZNF274
Small molecules (2): Ceramide; GTP